Polypeptide chain elongation in Yersinia pestis bv. Antiqua (strain Antiqua)

Class: Protein biosynthesis

Member: Elongation factor P, gene efp (YPA_3928), UniProt Q1C0Y3
  Location: Cytoplasm
  Function: Involved in peptide bond synthesis. Alleviates ribosome stalling that occurs when 3 or more consecutive Pro residues or the sequence PPG is present in a protein, possibly by augmenting the peptidyl transferase activity of the ribosome. Modification of Lys-34 is required for alleviation.
  Evidence for the pathway: by sequence model
Member: Elongation factor protein EfpL, gene efpL (YPA_1000), UniProt Q1C9A5
  Location: Cytoplasm
  Function: Involved in peptide bond synthesis. Alleviates ribosome stalling at di-proline-containing sequences; in rare cases stalled nascent peptides lacking di-Pro can also be rescued.
  Evidence for the pathway: by sequence model
